Biosynthesis of Sch40832 in Micromonospora carbonacea ATCC 39149

Organism: Micromonospora carbonacea ATCC 39149 (NCBI taxon 47853)
Biosynthetic class: ribosomal, RiPP (RiPP type Thiopeptide; MCAG_RS20450 encodes WP_007074886.1, which appears to likely be the responsible protease/pyridine synthase enzyme. While this has not yet been experimentally proven, the presence of a conserved active-site tyrosine and annotation by RODEO pHMM scoring lends support to this hypothesis.; peptidases MCAG_RS20450; precursor peptide HZU44_05285, core TSSSSCTTCICTCSCSS)
Locus: CP058905.1, positions 1121921-1151036. Evidence linking the locus to the compound: Enzymatic assays; Heterologous expression
Annotation: completeness unknown, quality questionable, entry retired (validation failed).

Compounds
- Sch40832: also called Sch 40832, sch40832; C84H104N18O26S5, 1940.6000 Da; class Macrocyclic; moieties imidazopiperidine; SMILES CCC(C)(C1C2=NC(=CS2)C(=O)NC3C(OC(=O)C4=NC5=C(C=CC(C5O)NC(C(=O)NC(=C)C(=O)NC(=C)C(=O)NC(=C)C(=O)NC6(CCC7C(=NC(N7C6C8=CSC3=N8)(CO)C(=O)NC(=C)C(=O)NC(=C)C(=O)OC)SC)C9=NC(=CS9)C(=O)NC(C(=O)N/C(=C\C)/C2=NC(CS2)C(=O)N1)C(C)O)C(C)OC1CC(C(C(O1)C)O)OC1CC(C(C(O1)C)O)O)C(=C4)C(C)O)C)O; bioactivity: antibacterial (Gram-positive); structure evidence: Mass spectrometry [doi:10.7164/antibiotics.51.221]; MS/MS [doi:10.7164/antibiotics.51.221]; NMR [doi:10.7164/antibiotics.51.221]; database ids pubchem:22834596, npatlas:NPA018436

Genes, in cluster order
- HZU44_05225 (QLJ99526.1; 171 aa, - strand): pyridoxamine 5'-phosphate oxidase family protein
- HZU44_05230 (QLJ99527.1; 876 aa, - strand): hypothetical protein
- HZU44_05235 (QLJ99528.1; 396 aa, - strand): cytochrome P450. predicted role: biosynthetic, additional
- HZU44_05240 (QLJ99529.1; 433 aa, - strand): AMP-binding protein. predicted role: biosynthetic, additional; domain order AMP-binding
- HZU44_05245 (QLJ99530.1; 455 aa, - strand): cytochrome P450. predicted role: biosynthetic, additional
- HZU44_05250 (QLJ99531.1; 645 aa, - strand): TOMM precursor leader peptide-binding protein. predicted role: biosynthetic; domains YcaO
- HZU44_05255 (QLJ99532.1; 594 aa, - strand): hypothetical protein. predicted role: biosynthetic; domains Thiopeptide_F_RRE, Heterocycloanthracin_C_RRE
- HZU44_05260 (QLJ99533.1; 545 aa, - strand): hypothetical protein. predicted role: biosynthetic; domains PF00881
- HZU44_05265 (QLJ99534.1; 367 aa, - strand): hypothetical protein. predicted role: biosynthetic; domains Lant_dehydr_C
- HZU44_05270 (QLJ99535.1; 340 aa, - strand): hypothetical protein. predicted role: biosynthetic; domains Lant_dehydr_C
- HZU44_05275 (QLJ99536.1; 875 aa, - strand): lantibiotic dehydratase. predicted role: biosynthetic; domains Lant_dehydr_N
- HZU44_05280 (QLJ99537.1; 241 aa, - strand): alpha/beta hydrolase. predicted role: biosynthetic, additional; domains Abhydrolase_6, PF00561
- HZU44_05285 (QLJ99538.1; 58 aa, - strand): precursor. predicted role: biosynthetic; domains thiostrepton
- HZU44_05290 (QLJ99539.1; 408 aa, + strand): cytochrome P450. predicted role: biosynthetic, additional; domains p450
- HZU44_05295 (QLJ99540.1; 296 aa, + strand): methyltransferase domain-containing protein. predicted role: biosynthetic, additional; domains PCMT
- HZU44_05300 (QLJ99541.1; 349 aa, + strand): NAD(P)H-binding protein. predicted role: biosynthetic, additional; domains RmlD_sub_bind
- HZU44_05305 (QLJ99542.1; 435 aa, + strand): glycosyltransferase family 1 protein. predicted role: biosynthetic, additional; domains MGT
- tsrT (HZU44_05310, QLJ99543.1; 566 aa, + strand): tryptophan 2-C-methyltransferase. predicted role: biosynthetic; domains PF04055; EC 2.1.1.106
- HZU44_05315 (QLK01228.1; 285 aa, + strand): SDR family oxidoreductase. predicted role: biosynthetic, additional; domain order PKS_KR
- HZU44_05320 (QLJ99544.1; 366 aa, + strand): histidinol-phosphate transaminase. predicted role: biosynthetic, additional; domain order Aminotran_1_2; EC 2.6.1.9
- HZU44_05325 (QLJ99545.1; 291 aa, + strand): SAM-dependent methyltransferase. EC 2.1.1.-
- HZU44_05330 (QLJ99546.1; 414 aa, + strand): acyl-CoA/acyl-ACP dehydrogenase. predicted role: biosynthetic, additional; domains Acyl-CoA_dh_N, Acyl-CoA_dh_1
- HZU44_05335 (QLJ99547.1; 138 aa, + strand): ester cyclase. predicted role: biosynthetic; domains PF07366
- SchH (MCAG_RS31175): precursor peptide
- SchY (MCAG_RS20470): SchY, Imidazopiperidine Synthase
- SchX (MCAG_RS29815): rSAM methyltransferase SchX
- SchW (MCAG_RS20480): SchW, NADPH-dependent aldehyde reductase
- MCAG_RS20450: protease

References: doi:10.1021/jacs.1c05956, doi:10.7164/antibiotics.51.221